MNXR112531: R09088

Reaction: CO2 + 1-phenyl-1,2-propanedione = benzoate + pyruvate
Not balanced or not checked.
Compounds:
- CO2 (MNXM13; chebi:16526), CO2, charge 0, SMILES O=C=O
- 1-phenyl-1,2-propanedione (MNXM4241; chebi:63552), C9H8O2, charge 0, SMILES CC(=O)C(=O)C1=CC=CC=C1
- benzoate (MNXM217; chebi:16150), C7H5O2, charge -1, SMILES O=C([O-])C1=CC=CC=C1
- pyruvate (MNXM23; chebi:15361), C3H3O3, charge -1, SMILES CC(=O)C(=O)[O-]

The same reaction in each source database:
- KEGG R09088: Benzoate + Pyruvate <=> Pyruvophenone + CO2
- MetaCyc RXN-9337: benzoate + pyruvate => 1-phenyl-1,2-propanedione + CO2
- ModelSEED rxn15955 (R09088): Pyruvate + Benzoate = CO2 + Pyruvophenone
